Reaction: H2O + 1D-myo-Inositol 1,3,4,5-tetrakisphosphate <-> Phosphate + 1D-myo-Inositol 1,4,5-triphosphate (SABIO-RK)

Homo sapiens: multiple inositol-polyphosphate phosphatase (EC 3.1.3.62).
  H2O + 1D-myo-Inositol 1,3,4,5-tetrakisphosphate => Phosphate + 1D-myo-Inositol 1,4,5-triphosphate; recombinant; Km(1D-myo-Inositol 1,3,4,5-tetrakisphosphate) 1.6e-06 ± 7e-07 M